MetaCyc pathway class: Purine Nucleotide Biosynthesis

ModelSEED biochemistry holds 59 reactions in this class.

Broader classes: Nucleoside and Nucleotide Biosynthesis

Narrower classes: 5-Aminoimidazole Ribonucleotide Biosynthesis; Adenine and Adenosine Salvage; Adenosine Deoxyribonucleotide De Novo Biosynthesis; Guanine and Guanosine Salvage; Guanosine Deoxyribonucleotide De Novo Biosynthesis; Inosine-5'-phosphate Biosynthesis; Purine Deoxyribonucleotide De Novo Biosynthesis; Purine Nucleotide De Novo Biosynthesis; Purine Nucleotide Salvage; Purine Riboucleotide De Novo Biosynthesis

Pathways whose reactions all fall in this class (32):
- 5-aminoimidazole ribonucleotide biosynthesis I (6 reactions)
- 5-aminoimidazole ribonucleotide biosynthesis II (5 reactions)
- adenine and adenosine salvage I (2 reactions)
- adenine and adenosine salvage II (4 reactions)
- adenine and adenosine salvage III (4 reactions)
- adenine and adenosine salvage V (3 reactions)
- adenine and adenosine salvage VI (1 reactions)
- adenine salvage (3 reactions)
- adenosine 5'-phosphoramidate biosynthesis (1 reactions)
- adenosine deoxyribonucleotides de novo biosynthesis (3 reactions)
- adenosine deoxyribonucleotides de novo biosynthesis II (6 reactions)
- adenosine ribonucleotides de novo biosynthesis (3 reactions)
- guanine and guanosine salvage (2 reactions)
- guanine and guanosine salvage II (4 reactions)
- guanine and guanosine salvage III (1 reactions)
- guanosine deoxyribonucleotides de novo biosynthesis I (2 reactions)
- guanosine deoxyribonucleotides de novo biosynthesis II (5 reactions)
- guanosine ribonucleotides de novo biosynthesis (4 reactions)
- inosine-5'-phosphate biosynthesis I (7 reactions)
- inosine-5'-phosphate biosynthesis II (6 reactions)
- inosine-5'-phosphate biosynthesis III (6 reactions)
- purine deoxyribonucleosides salvage (8 reactions)
- superpathway of 5-aminoimidazole ribonucleotide biosynthesis (7 reactions)
- superpathway of adenosine nucleotides de novo biosynthesis I (6 reactions)
- superpathway of adenosine nucleotides de novo biosynthesis II (9 reactions)
- superpathway of guanine and guanosine salvage (3 reactions)
- superpathway of guanosine nucleotides de novo biosynthesis I (6 reactions)
- superpathway of guanosine nucleotides de novo biosynthesis II (9 reactions)
- superpathway of purine nucleotide salvage (18 reactions)
- superpathway of purine nucleotides de novo biosynthesis I (24 reactions)
- superpathway of purine nucleotides de novo biosynthesis II (30 reactions)
- xanthine and xanthosine salvage (2 reactions)